RHEA:18373: phosphatidylinositol-4-phosphate 3-kinase

Enzyme classification: EC 2.7.1.154, phosphatidylinositol-4-phosphate 3-kinase
Equation: a 1,2-diacyl-sn-glycero-3-phospho-(1D-myo-inositol 4-phosphate) + ATP = a 1,2-diacyl-sn-glycero-3-phospho-(1D-myo-inositol-3,4-bisphosphate) + ADP + H(+)
Left side:
- a 1,2-diacyl-sn-glycero-3-phospho-(1D-myo-inositol 4-phosphate) [1-phosphatidyl-1D-myo-inositol 4-phosphate(3−)]: CHEBI:58178; formula C11H15O16P2R2, charge -3; SMILES *C(=O)OC[C@H](COP(=O)([O-])O[C@H]1[C@H](O)[C@@H](O)[C@H](OP(=O)([O-])[O-])[C@@H](O)[C@H]1O)OC(*)=O
- ATP [ATP(4−)]: CHEBI:30616; formula C10H12N5O13P3, charge -4; SMILES Nc1ncnc2c1ncn2[C@@H]1O[C@H](COP(=O)([O-])OP(=O)([O-])OP(=O)([O-])[O-])[C@@H](O)[C@H]1O
Right side:
- a 1,2-diacyl-sn-glycero-3-phospho-(1D-myo-inositol-3,4-bisphosphate) [1-phosphatidyl-1D-myo-inositol 3,4-bisphosphate(5−)]: CHEBI:57658; formula C11H14O19P3R2, charge -5; SMILES *C(=O)OC[C@H](COP(=O)([O-])O[C@H]1[C@H](O)[C@@H](O)[C@H](OP(=O)([O-])[O-])[C@@H](OP(=O)([O-])[O-])[C@H]1O)OC(*)=O
- ADP [ADP(3−)]: CHEBI:456216; formula C10H12N5O10P2, charge -3; SMILES Nc1ncnc2c1ncn2[C@@H]1O[C@H](COP(=O)([O-])OP(=O)([O-])[O-])[C@@H](O)[C@H]1O
- H(+) [hydron]: CHEBI:15378; formula H, charge 1; SMILES [H+]
Reaction SMILES (left to right): *C(=O)OC[C@]([H])(COP(=O)([O-])O[C@H]1[C@H](O)[C@@H](O)[C@H](OP(=O)([O-])[O-])[C@@H](O)[C@H]1O)OC(*)=O.NC1=NC=NC2=C1N=CN2[C@@H]1O[C@H](COP(=O)([O-])OP(=O)([O-])OP(=O)([O-])[O-])[C@@H](O)[C@H]1O>>*C(=O)OC[C@]([H])(COP(=O)([O-])O[C@H]1[C@H](O)[C@@H](O)[C@H](OP(=O)([O-])[O-])[C@@H](OP(=O)([O-])[O-])[C@H]1O)OC(*)=O.NC1=NC=NC2=C1N=CN2[C@@H]1O[C@H](COP(=O)([O-])OP(=O)([O-])[O-])[C@@H](O)[C@H]1O.[H+]
Status: approved, chemically balanced.
Gene Ontology function: GO:0035005 1-phosphatidylinositol-4-phosphate 3-kinase activity
Cross-references: MetaCyc 2.7.1.154-RXN; KEGG R05795

Enzymes curated in Swiss-Prot (10 proteins, 5 organisms):
- Homo sapiens (Human): PIK3C2A, Phosphatidylinositol 4-phosphate 3-kinase C2 domain-containing subunit alpha (O00443; physiological direction left-to-right; experimental; PMID:10805725, PMID:11239472, PMID:9337861); PIK3C2B, Phosphatidylinositol 4-phosphate 3-kinase C2 domain-containing subunit beta (O00750; physiological direction left-to-right; experimental; PMID:10805725, PMID:9830063); PIK3C2G, Phosphatidylinositol 3-kinase C2 domain-containing subunit gamma (O75747; physiological direction left-to-right; by similarity); PIK3CG, Phosphatidylinositol 4,5-bisphosphate 3-kinase catalytic subunit gamma isoform (P48736; physiological direction left-to-right; experimental; PMID:16123124)
- Mus musculus (Mouse): Pik3c2g, Phosphatidylinositol 3-kinase C2 domain-containing subunit gamma (O70167; physiological direction left-to-right; experimental; PMID:9514948); Pik3c2a, Phosphatidylinositol 4-phosphate 3-kinase C2 domain-containing subunit alpha (Q61194; physiological direction left-to-right; by similarity); Pik3cg, Phosphatidylinositol 4,5-bisphosphate 3-kinase catalytic subunit gamma isoform (Q9JHG7; physiological direction left-to-right; by similarity)
- Rattus norvegicus (Rat): Pik3c2g, Phosphatidylinositol 3-kinase C2 domain-containing subunit gamma (O70173; physiological direction left-to-right; experimental; PMID:9516481)
- Pongo abelii (Sumatran orangutan) (Pongo pygmaeus abelii): PIK3C2A, Phosphatidylinositol 4-phosphate 3-kinase C2 domain-containing subunit alpha (Q5RAY1; physiological direction left-to-right; by similarity)
- Sus scrofa (Pig): PIK3CG, Phosphatidylinositol 4,5-bisphosphate 3-kinase catalytic subunit gamma isoform (O02697; physiological direction left-to-right; by similarity)

Literature: PMID:8663140, PMID:11395417, PMID:16123124, PMID:10805725
